Regulated entity: PAK1
Type: protein
Organism: Homo sapiens
Identifier: Q13153
Protein name: Serine/threonine-protein kinase PAK 1

Curated causal relations that act on it:
CDC42 (Cell division control protein 42 homolog) up-regulates the activity of PAK1 by binding.
  Evidence (PMID 8107774; Mus musculus, brain): A new brain serine/threonine protein kinase may be a target for the p21ras-related proteins Cdc42 and Rac1. The kinase sequence is related to that of the yeast protein STE20, implicated in pheromone-response pathways.

CRIPAK up-regulates PAK1 by binding.
  Evidence (PMID 16278681; Homo sapiens, breast cancer cell, breast): We further found that cripak interacted with pak1 through the n-terminal regulatory domain and inhibited pak1 kinase in both in vitro and in vivo assays.

NCK1 (SH2/SH3 adapter protein NCK1) up-regulates PAK1 by binding.
  Evidence (PMID 11157752; Homo sapiens): Both nck and grb4 proteins could associate with receptor tyrosine kinases and the sh3-binding proteins pak, sos1, and prk2, and they synergized with v-abl and sos to induce gene expression via the transcription factor elk-1. Association of nck with pak1 may serve to link this important regulatory kinase to cell activation by growth factor receptors.
  Evidence (PMID 8824201; Chlorocebus aethiops): We describe here a specific interaction of the Nck adapter molecule with PAK1 both in vitro and in vivo. Association of Nck with PAK1 may serve to link this important regulatory kinase to cell activation by growth factor receptors.

NCK1 (SH2/SH3 adapter protein NCK1) up-regulates the activity of PAK1 by binding.
  Evidence (PMID 10026169; Mus musculus, MEF cell): Both nck and grb4 proteins could associate with receptor tyrosine kinases and the sh3-binding proteins pak, sos1, and prk2, and they synergized with v-abl and sos to induce gene expression via the transcription factor elk-1. Association of nck with pak1 may serve to link this important regulatory kinase to cell activation by growth factor receptors.

RAC1 (Ras-related C3 botulinum toxin substrate 1) up-regulates the activity of PAK1 by binding.
  Evidence (PMID 8107774; Mus musculus, brain): A new brain serine/threonine protein kinase may be a target for the p21ras-related proteins Cdc42 and Rac1. The kinase sequence is related to that of the yeast protein STE20, implicated in pheromone-response pathways.

RAC2 (Ras-related C3 botulinum toxin substrate 2) up-regulates PAK1 by binding.
  Evidence (PMID 9705280; Homo sapiens): This report shows that rac1 binds to and stimulates the kinase activity of pak1 approximately 2- and 4-5-fold, respectively, better than rac2.

CDK11A (Cyclin-dependent kinase 11A) up-regulates the activity of PAK1 by phosphorylation at Ser174 (TPAVPPVsEDEDDDD).
  Evidence (PMID 19520772): CDK11p58 phosphorylation of PAK1 Ser174 promotes DLC2 binding and roles on cell cycle progression We show that PAK1 is a substrate of CDK11p58 and can be strongly activated upon phosphorylation.

CyclinD3/CDK11A (complex: CCND3, CDK11A) up-regulates the activity of PAK1 by phosphorylation at Ser174 (TPAVPPVsEDEDDDD).
  Evidence (PMID 19520772): CDK11p58 phosphorylation of PAK1 Ser174 promotes DLC2 binding and roles on cell cycle progression We show that PAK1 is a substrate of CDK11p58 and can be strongly activated upon phosphorylation.

CyclinD3/CDK11B (complex: CDK11B, CCND3) up-regulates the activity of PAK1 by phosphorylation at Ser174 (TPAVPPVsEDEDDDD).
  Evidence (PMID 19520772): CDK11p58 phosphorylation of PAK1 Ser174 promotes DLC2 binding and roles on cell cycle progression We show that PAK1 is a substrate of CDK11p58 and can be strongly activated upon phosphorylation.

EPHA3 (Ephrin type-A receptor 3) up-regulates the activity of PAK1 by phosphorylation at Tyr153 (TDKSAEDyNSSNALN).
  Evidence (PMID 26944939; Homo sapiens): Etk kinase directly phosphorylates and activates PAK1 in response to estrogen. We demonstrated that estrogen-activated Etk directly phosphorylated PAK1 on Tyr153.

MAP3K11 (Mitogen-activated protein kinase kinase kinase 11) up-regulates the activity of PAK1 by phosphorylation at Ser204 (TKSVYTRsVIEPLPV), Ser133 (DVLEFYNsKKTSNSQ).
  Evidence (PMID 30664689; Homo sapiens): Although, MLK3 can phosphorylate PAK1 on Ser133 and Ser204 sites, PAK1S133A mutant is constitutively active, whereas, PAK1S204A is not activated by MLK3. MLK3 was able to directly phosphorylate PAK1 on two Serine residues of which Ser204 is critical for MLK3-induced PAK1 activation and downstream functions.

PAK1 (Serine/threonine-protein kinase PAK 1) up-regulates the activity of PAK1 by phosphorylation at Ser57 (KKDRFYRsILPGDKT), Ser199 (PRPEHTKsVYTRSVI).
  Evidence (PMID 9032240; Chlorocebus aethiops, COS-7 cell): Cdc42 and Rac1 cause alpha-PAK autophosphorylation and kinase activation.

PDPK1 (3-phosphoinositide-dependent protein kinase 1) up-regulates the activity of PAK1 by phosphorylation at Thr423 (PEQSKRStMVGTPYW).
  Evidence (PMID 10995762; Chlorocebus aethiops, COS-7 cell): P21-activated kinase (PAK1) is phosphorylated and activated by 3-phosphoinositide-dependent kinase-1 (PDK1). We identify threonine 423, a conserved threonine in the activation loop of kinase subdomain VIII, as the PDK1 phosphorylation site on PAK1.

PAK1 (Serine/threonine-protein kinase PAK 1) down-regulates the activity of PAK1 by binding.
  Evidence (PMID 11804587; Homo sapiens, HEK-293 cell): We show that pak1 forms homodimers in vivo and that its dimerization is regulated by the intracellular level of gtp-cdc42 or gtp-rac1. The dimerized pak1 adopts a trans-inhibited conformation.

PPM1A (Protein phosphatase 1A) down-regulates the activity of PAK1 by dephosphorylation at Ser199 (PRPEHTKsVYTRSVI), Ser57 (KKDRFYRsILPGDKT), Thr423 (PEQSKRStMVGTPYW).
  Evidence (PMID 18586681; Rattus norvegicus): Purified PP2Cα protein efficiently dephosphorylated PAK1 in vitro (Fig. 1, D and E). We previously assessed the time course of phospho-PAK1 dephosphorylation assessed using specific antibodies against either Ser(P)198/203 or Thr(P)422 sites in the PAK1 activation loop.
  Evidence (PMID 18586681; Rattus norvegicus): Both sites were dephosphorylated with the same kinetics; the anti-Ser(P)198 antibody was subsequently used as it exhibited lower background staining. Direct comparison of PP2Cα with purified PP1 and PP2A lead us to conclude that at the same molar ratio PP2Cα was the most efficient in dephosphorylating PAK1 (Fig. 1D). In this case we monitored two autophosphorylation sites in the Pak1 N-terminal regulatory region (Ser57 and Ser198/203) using phosphospecific antibodies: both sites showed the same kinetics of inactivation.

PPM1E (Protein phosphatase 1E) down-regulates the activity of PAK1 by dephosphorylation at Thr423 (PEQSKRStMVGTPYW), Ser57 (KKDRFYRsILPGDKT).
  Evidence (PMID 11864573; Rattus norvegicus): The p21-activated kinase PAK is negatively regulated by POPX1 and POPX2, a pair of serine/threonine phosphatases of the PP2C family POPX Can Dephosphorylate and Downregulate PAK  To confirm that POPX2 acts on αPAK phospho-Thr422, a key regulator of activity in the kinase activation loop [9], we used phospho-specific antibodies against αPAK P-Thr422 (Figure 3B, lower panel), which proved to be an excellent substrate for POPX2. Similarly, complete loss of αPAK P-Ser57 with 0.2 μg POPX2 contrasts with the slight loss observed with 1.5 μg PP1. On the basis of these results, we suggest PAK is a substrate of POPX.

PPM1F (Protein phosphatase 1F) down-regulates PAK1 by dephosphorylation.
  Evidence (PMID 20016286; Homo sapiens): Pop x2, a pp 2c serine/threonine phosphatase, is known to dephosphorylate pak and downregulate its activity.

PPM1F (Protein phosphatase 1F) down-regulates the activity of PAK1 by dephosphorylation at Ser57 (KKDRFYRsILPGDKT), Thr423 (PEQSKRStMVGTPYW).
  Evidence (PMID 11864573; Rattus norvegicus): The p21-activated kinase PAK is negatively regulated by POPX1 and POPX2, a pair of serine/threonine phosphatases of the PP2C family POPX Can Dephosphorylate and Downregulate PAK  To confirm that POPX2 acts on αPAK phospho-Thr422, a key regulator of activity in the kinase activation loop [9], we used phospho-specific antibodies against αPAK P-Thr422 (Figure 3B, lower panel), which proved to be an excellent substrate for POPX2. Similarly, complete loss of αPAK P-Ser57 with 0.2 μg POPX2 contrasts with the slight loss observed with 1.5 μg PP1. On the basis of these results, we suggest PAK is a substrate of POPX.

PPP2CA (Serine/threonine-protein phosphatase 2A catalytic subunit alpha isoform) down-regulates the activity of PAK1 by dephosphorylation at Ser199 (PRPEHTKsVYTRSVI), Ser57 (KKDRFYRsILPGDKT), Thr423 (PEQSKRStMVGTPYW).
  Evidence (PMID 18586681; Rattus norvegicus): Both sites were dephosphorylated with the same kinetics; the anti-Ser(P)198 antibody was subsequently used as it exhibited lower background staining. Direct comparison of PP2Cα with purified PP1 and PP2A lead us to conclude that at the same molar ratio PP2Cα was the most efficient in dephosphorylating PAK1 (Fig. 1D). In this case we monitored two autophosphorylation sites in the Pak1 N-terminal regulatory region (Ser57 and Ser198/203) using phosphospecific antibodies: both sites showed the same kinetics of inactivation.

PPP2CB (Serine/threonine-protein phosphatase 2A catalytic subunit beta isoform) down-regulates the activity of PAK1 by dephosphorylation at Ser57 (KKDRFYRsILPGDKT), Thr423 (PEQSKRStMVGTPYW), Ser199 (PRPEHTKsVYTRSVI).
  Evidence (PMID 18586681; Rattus norvegicus): Both sites were dephosphorylated with the same kinetics; the anti-Ser(P)198 antibody was subsequently used as it exhibited lower background staining. Direct comparison of PP2Cα with purified PP1 and PP2A lead us to conclude that at the same molar ratio PP2Cα was the most efficient in dephosphorylating PAK1 (Fig. 1D). In this case we monitored two autophosphorylation sites in the Pak1 N-terminal regulatory region (Ser57 and Ser198/203) using phosphospecific antibodies: both sites showed the same kinetics of inactivation.

CDK5 (Cyclin-dependent kinase 5) down-regulates the activity of PAK1 by phosphorylation at Thr212 (VIEPLPVtPTRDVAT).
  Evidence (PMID 11604394; Chlorocebus aethiops, COS cell): Our previous work revealed that the neuronal p35/Cdk5 kinase associates with Pak1 in a RacGTP-dependent manner, causing hyperphosphorylation and down-regulation of Pak1 kinase activity. We have now demonstrated direct phosphorylation of Pak1 on threonine 212 by the p35/Cdk5 kinase.

ERK1/2 (protein family: MAPK3, MAPK1) down-regulates PAK1 by phosphorylation.
  Evidence (PMID 14993270; Homo sapiens; inferred from 70% family members): Activated erk can phosphorylate t292 in the prs, and this blocks the ability of pak to phosphorylate s298 and of rac-pak signaling to enhance mek1-erk complex formation.

Gbeta (protein family: GNB5, GNB3, GNB1, GNB2, GNB4) down-regulates PAK1 by phosphorylation.
  Evidence (PMID 14993270; Homo sapiens; inferred from 70% family members): Activated erk can phosphorylate t292 in the prs, and this blocks the ability of pak to phosphorylate s298 and of rac-pak signaling to enhance mek1-erk complex formation.

MAPK1 (Mitogen-activated protein kinase 1) down-regulates the activity of PAK1 by phosphorylation at Thr212 (VIEPLPVtPTRDVAT).
  Evidence (PMID 15542607; Rattus norvegicus, smooth muscle): We also show that ERK2 phosphorylates PAK1 on Thr(212) in vitro and that Thr(212) is phosphorylated in smooth muscle cells following PDGF-BB treatment in an adhesion- and MEK/ERK-dependent fashion. Expression of a phosphomimic variant, PAK-T212E, does not alter ERK association, but markedly attenuates downstream ERK signaling. Taken together, these data suggest that PAK1 may facilitate ERK signaling by serving as a scaffold to recruit Raf, MEK, and ERK to adhesion complexes, and that subsequent growth factor-stimulated phosphorylation of PAK-Thr(212) by ERK may serve to provide a negative feedback signal

MAPK3 (Mitogen-activated protein kinase 3) down-regulates PAK1 by phosphorylation at Thr292 (YTAMDVAtGQEVAIK).
  Evidence (PMID 14993270; Homo sapiens): Activated erk can phosphorylate t292 in the prs, and this blocks the ability of pak to phosphorylate s298 and of rac-pak signaling to enhance mek1-erk complex formation.

OXSR1 (Serine/threonine-protein kinase OSR1) down-regulates the activity of PAK1 by phosphorylation at Thr84 (LPSDFEHtIHVGFDA).
  Evidence (PMID 14707132; Homo sapiens, HeLa cell): OSR1 phosphorylated threonine 84 in the N-terminal regulatory domain of PAK1. phosphorylation of PAK1 by OSR1 desensitizes PAK1 to activation by small G proteins, providing a modulatory input to PAK1 activity.

STK11 (Serine/threonine-protein kinase STK11) down-regulates PAK1 by phosphorylation at Thr109 (QWARLLQtSNITKSE).
  Evidence (PMID 20400510; Homo sapiens): Lkb1 suppresses p21-activated kinase-1 (pak1) by phosphorylation of thr109 in the p21-binding domain.

CDK19 (Cyclin-dependent kinase 19) acts, with unknown effect, on PAK1 by phosphorylation at Ser174 (TPAVPPVsEDEDDDD).
  Evidence (PMID 19520772; Homo sapiens): Here, we identified p21 activated kinase 1 (pak1) as a new cdk11(p58) substrate and we mapped a new phosphorylation site of ser174 on pak1